Complex: Nuclear export complex Frat1-Gsk3b
Organism: Mus musculus
Complex Portal accession: CPX-108
Assembly: Heterodimer

Role in beta-catenin destruction complex disassembly. Gsk3b-Frat1 cannot bind to Axin and thus Gsk3b is inhibited from participating in the Axin-dependent phosphorylation of Ctnnb1. Initially forms a quaternary Frat1-Dvl-Gsk3b-AXIN complex which dissociates, with Gsk3b maintaining its association with Frat1. Gsk3b-Frat1 then translocates from the nucleus to the cytoplasm. The binding of Frat1 does not inhibit Gsk3b from phosphorylating glycogen synthase.

Properties: Frat1 forms two alpha-helices, which bind to the C-terminal lobe of the kinase domain adjacent to, but not obstructing, the substrate access channel. Frat1 competes with AXIN for binding to GSK3.

Gene Ontology: cytoplasm (GO:0005737); nucleus (GO:0005634); canonical Wnt signaling pathway (GO:0060070); regulation of protein export from nucleus (GO:0046825)

Components:
Frat1 (Proto-oncogene FRAT1, UniProt P70339), 1 copy
Gsk3b (Glycogen synthase kinase-3 beta, UniProt Q9WV60), 1 copy

Evidence: biological system reconstruction evidence based on orthology evidence used in manual assertion (ECO:0005544)